Organism: Tolumonas auensis (strain DSM 9187 / NBRC 110442 / TA 4)

Sub-pathway: 5-aminolevulinate from L-glutamyl-tRNA(Glu)
Step 2 of 2: Glutamate-1-semialdehyde 2,1-aminomutase, gene hemL (Tola_0579), UniProt C4LAK4, EC 5.4.3.8
  (S)-4-amino-5-oxopentanoate = 5-aminolevulinate [RHEA:14265]
  Cofactors: pyridoxal 5'-phosphate
  Location: Cytoplasm
  Evidence for the pathway: by sequence model

Sub-pathway: coproporphyrinogen-III from 5-aminolevulinate
Step 4 of 4: Uroporphyrinogen decarboxylase, gene hemE (Tola_2593), UniProt C4LAY4, EC 4.1.1.37
  uroporphyrinogen III + 4 H(+) = coproporphyrinogen III + 4 CO2 [RHEA:19865]
  Location: Cytoplasm
  Evidence for the pathway: by sequence model

Pathway: protoporphyrin-IX biosynthesis (porphyrin-containing compound metabolism) in Tolumonas auensis (strain DSM 9187 / NBRC 110442 / TA 4).
